Pathway figure: HD-iPSCs, corrected iPSCs, and iPSC-derived neurons reveal key disease-associated phenotypes
Paper: The expanding world of stem cell modeling of Huntington's disease: creating tools with a promising future. Jacqueline M Ward, et al. Genome Med. 2012;4(8):68-68. PMC3580403, Figure 1
Automatic matches of the figure's words to Homo sapiens gene names (unchecked): CDH18, CDH2, CDH17, CDH3, CDH20, CDH6, CDH4, CDH12, CDH5, CDH16, CDH15, TGFB3, CDH24, TGFB2, CDH13, CDH10, CDH11, CDH7, CDH19, CDH1, CDH9, TGFB1, CDH8, CDH22

Caption: HD-iPSCs, corrected iPSCs, and iPSC-derived neurons reveal key disease-associated phenotypes. An et al. [] and the HD iPSC Consortium [] generated HD-iPSC lines. An et al. [] also generated corrected HD-iPSCs by homologous recombination and showed that, when compared to corrected HD-iPSCs, HD-iPSCs have increased expression of genes that are induced by the TGF-β signaling pathway and decreased expression of cadherin pathway genes []. HD-iPSC lines developed by the HD iPSC Consortium were further differentiated to form NPCs and DARPP-32-positive striatal-like neurons []. These NPCs yielded evidence for the altered expression in HD of genes that are involved in cell signaling, cell cycling, axon guidance, and neurodevelopmental pathways. As delineated here, future studies might compare these two datasets and thus could evaluate the expression of the target genes of those transcription factors known to interact with huntingtin, examine mitochondrial dysfunction in HD and investigate the exact identity of the dying cells in HD. NPC, neural progenitor cell; ROS, reactive oxygen species; TF, transcription factor.
